sumo2b (ZFIN:ZDB-GENE-040801-7)
GO-CAM causal activity model. Organism: Danio rerio.

Annotated activities:
- sumo2b acts causally upstream of or within chordate embryonic development [PMID 19704416]
- sumo2b acts causally upstream of or within definitive hemopoiesis [PMID 25757417]